ArmH1, Flavin-dependent halogenase (MITE MITE0000517; uniprot G3FLZ7, genpept AEM76785.1)

Organism: Armillaria mellea (Honey mushroom) (Agaricus melleus)
Cofactors: FAD, NAD
Melleolide halogenation in Armillaria mellea. Associated MiBiG entry has been retired (BGC0001401)

Reaction 1: halogenation. Single Chlorination of melleolide F representing melleloids as whole.
  Cc1cc(O)cc(O)c1C(=O)O[C@@H]1C[C@]2(C)C3CC(C)(C)CC3C=C(CO)[C@]12O => Cc1c(Cl)c(O)cc(O)c1C(=O)O[C@@H]1C[C@]2(C)C3CC(C)(C)CC3C=C(CO)[C@]12O (Chlorinating melleolide F to 6'-chloromelleolide F)
  reaction SMARTS: [#6:1](-[#8:16])-[#6:2]1-[#6@:10]2(\[#8:29])-[#6@:11](/[#8:17]-[#6:25](=[#8:26])-[#6:24]3:[#6:19](:[#6:20]:[#6:21](-[#8:28]):[#6:22]:[#6:23]:3-[#8:27])-[#6:18])-[#6:12]-[#6@:9]-2(\[#6:13])-[#6:8]2-[#6:4](-[#6:5]-[#6@:6](/[#6:15])(\[#6:14])-[#6:7]-2)-[#6:3]=1>>[#6:1](-[#8:16])-[#6:2]1-[#6@:10]2(\[#8:29])-[#6@:11](/[#8:17]-[#6:25](=[#8:26])-[#6:24]3:[#6:19](:[#6:20](-[Cl]):[#6:21](-[#8:28]):[#6:22]:[#6:23]:3-[#8:27])-[#6:18])-[#6:12]-[#6@:9]-2(\[#6:13])-[#6:8]2-[#6:4](-[#6:5]-[#6@:6](/[#6:15])(\[#6:14])-[#6:7]-2)-[#6:3]=1
  Rhea 67160
  evidence: Heterologous expression, In vitro assay; doi:10.1128/AEM.03168-15

References: doi:10.1128/AEM.03168-15